MNXR174733: monosaccharide-transporting ATPase

Reaction: 4-O-methyl-beta-D-glucuronate (MNXM14791) [side 1] + H(+) (MNXM1) [side 1] + ADP (MNXM40333) [side 1] + phosphate (MNXM9) [side 1] = 4-O-methyl-beta-D-glucuronate (MNXM14791) [side 2] + ATP (MNXM3) [side 1] + H2O (WATER) [side 1]
Mass and charge balanced. Transport between compartments.
Compounds:
- 4-O-methyl-beta-D-glucuronate (MNXM14791; chebi:234000), C7H11O7, charge -1, SMILES CO[C@H]1[C@H](O)[C@@H](O)[C@H](O)O[C@@H]1C(=O)[O-]
- H(+) (MNXM1; mnx:PROTON), H, charge 1, SMILES [H+]
- ADP (MNXM40333; chebi:456216), C10H12N5O10P2, charge -3, SMILES NC1=NC=NC2=C1N=CN2[C@@H]1O[C@H](COP(=O)([O-])OP(=O)([O-])[O-])[C@@H](O)[C@H]1O
- phosphate (MNXM9; chebi:43474), HO4P, charge -2, SMILES [H]OP(=O)([O-])[O-]
- ATP (MNXM3; chebi:30616), C10H12N5O13P3, charge -4, SMILES NC1=NC=NC2=C1N=CN2[C@@H]1O[C@H](COP(=O)([O-])OP(=O)([O-])OP(=O)([O-])[O-])[C@@H](O)[C@H]1O
- H2O (WATER; mnx:WATER), H2O, charge 0, SMILES [H]O[H]
EC numbers: 3.6.3.17 (Transferred entry: 7.5.2.8)

The same reaction in each source database:
- ModelSEED rxn18411 (monosaccharide-transporting ATPase; 3.6.3.17-RXN.ce.metaexp.CPD-13789_CPD-13789; ATP phosphohydrolase (monosaccharide-importing)): H2O [inside] + ATP [inside] + 4-O-methyl-alpha-D-glucuronate [outside] = ADP [inside] + Phosphate [inside] + H+ [inside] + 4-O-methyl-alpha-D-glucuronate [inside]
